MNXR182402: tween-hydrolyzing esterase

Reaction: hexadecanoate (MNXM108) + H(+) (MNXM1) + 1,2-dihexadecanoyl-sn-glycerol (MNXM3132) = trihexadecanoylglycerol (MNXM22187) + H2O (WATER)
Mass and charge balanced.
Compounds:
- hexadecanoate (MNXM108; chebi:7896), C16H31O2, charge -1, SMILES CCCCCCCCCCCCCCCC(=O)[O-]
- H(+) (MNXM1; mnx:PROTON), H, charge 1, SMILES [H+]
- 1,2-dihexadecanoyl-sn-glycerol (MNXM3132; chebi:82929), C35H68O5, charge 0, SMILES CCCCCCCCCCCCCCCC(=O)OC[C@H](CO)OC(=O)CCCCCCCCCCCCCCC
- trihexadecanoylglycerol (MNXM22187; chebi:77393), C51H98O6, charge 0, SMILES CCCCCCCCCCCCCCCC(=O)OCC(COC(=O)CCCCCCCCCCCCCCC)OC(=O)CCCCCCCCCCCCCCC
- H2O (WATER; mnx:WATER), H2O, charge 0, SMILES [H]O[H]
EC numbers: 3.1.1.3 (triacylglycerol lipase)

The same reaction in each source database:
- ModelSEED rxn37572 (tween-hydrolyzing esterase; GA 56; GEH; Meito MY 30; PPL; TRIACYLGLYCEROL-LIPASE-RXN.c.metaexp.CPD66-34_CPD66-35_PALMITATE; Takedo 1969-4-9; Tween hydrolase; Tweenase; Tweenesterase; amano AP; amano B; amano CE; amano CES; amano P; amno N-AP; butyrinase; cacordase; capalase L; glycerol-ester hydrolase; heparin releasable hepatic lipase; hepatic lipase; hepatic monoacylglycerol acyltransferase; lipase (ambiguous); lipazin; liver lipase; meito Sangyo OF lipase; post-heparin plasma protamine-resistant lipase; salt-resistant post-heparin lipase; steapsin; triacetinase; triacylglycerol acylhydrolase; triacylglycerol ester hydrolase; triacylglycerol lipase; tributyrase; tributyrin esterase; tributyrinase; triglyceridase; triglyceride hydrolase; triglyceride lipase; triolein hydrolase): H2O + glycerol tripalmitate = H+ + Palmitate + 1,2-dipalmitoylglycerol
- ModelSEED rxn37574 (tween-hydrolyzing esterase; GA 56; GEH; Meito MY 30; PPL; TRIACYLGLYCEROL-LIPASE-RXN.v.metaexp.CPD66-34_CPD66-35_PALMITATE; Takedo 1969-4-9; Tween hydrolase; Tweenase; Tweenesterase; amano AP; amano B; amano CE; amano CES; amano P; amno N-AP; butyrinase; cacordase; capalase L; glycerol-ester hydrolase; heparin releasable hepatic lipase; hepatic lipase; hepatic monoacylglycerol acyltransferase; lipase (ambiguous); lipazin; liver lipase; meito Sangyo OF lipase; post-heparin plasma protamine-resistant lipase; salt-resistant post-heparin lipase; steapsin; triacetinase; triacylglycerol acylhydrolase; triacylglycerol ester hydrolase; triacylglycerol lipase; tributyrase; tributyrin esterase; tributyrinase; triglyceridase; triglyceride hydrolase; triglyceride lipase; triolein hydrolase): H2O + glycerol tripalmitate = H+ + Palmitate + 1,2-dipalmitoylglycerol
